NrdR regulon
Shewanella woodyi ATCC 51908, RegPrecise 3

Biological process: Deoxyribonucleotide biosynthesis
Effector: Deoxyribonucleotides
Regulator family: NrdR
Regulator locus tag: Swoo_1381
Regulog: NrdR - Shewanellaceae
Regulator type: Transcription factor
Regulation mode: repressor
Size: 5 genes in 2 operons
Method: comparative genomics reconstruction; positions are relative to the first gene's start codon

Regulated operons:
Operon nrdA-nrdB-SO2417
  Sites: ACACCATATATAGTGT at -165 (score 5.2); ACCATATATAGTGTGT at -163 (score 4.2)
  nrdA (Swoo_2303): Ribonucleotide reductase of class Ia (aerobic), alpha subunit (EC 1.17.4.1)
  nrdB (Swoo_2302): Ribonucleotide reductase of class Ia (aerobic), beta subunit (EC 1.17.4.1)
  SO2417 (Swoo_2301): Ferredoxin
Operon nrdD-nrdG
  Sites: ACGCAACATATTGTGC at -80 (score 4.2); ACACTATATGTGGTGT at -49 (score 5.1)
  nrdD (Swoo_3049): Ribonucleotide reductase of class III (anaerobic), large subunit (EC 1.17.4.2)
  nrdG (Swoo_3048): Ribonucleotide reductase of class III (anaerobic), activating protein (EC 1.97.1.4)
